Organism: Pseudomonas aeruginosa PAO1
Location: Unknown

Protein: helix destabilizing protein of bacteriophage Pf1 Gene 5 protein (PA0720)